An enzyme

[Reaction]
  UDP-N-acetyl-alpha-D-glucosamine + 2-deoxystreptamine = UDP + 2'-N-acetylparomamine

[Reactions in KEGG]
  UDP-N-acetyl-alpha-D-glucosamine + 2-Deoxystreptamine <=> UDP + 2'-N-Acetylparomamine (R08894)

[Substrates]
  UDP-N-acetyl-alpha-D-glucosamine; 2-deoxystreptamine

[Products]
  UDP; 2'-N-acetylparomamine

[Pathways]
  Neomycin, kanamycin and gentamicin biosynthesis (map00524)
  Biosynthesis of secondary metabolites (map01110)

Name of this enzyme: 2-deoxystreptamine N-acetyl-D-glucosaminyltransferase
EC 2.4.1.283
Class: Transferases > Glycosyltransferases > Hexosyltransferases
Systematic name: UDP-N-acetyl-alpha-D-glucosamine:2-deoxystreptamine N-acetyl-D-glucosaminyltransferase
Also called: btrM (gene name); neoD (gene name); kanF (gene name)

[Comment]
  Involved in the biosynthetic pathways of several clinically important aminocyclitol antibiotics, including kanamycin, butirosin, neomycin and ribostamycin. Unlike the enzyme from the bacterium Streptomyces kanamyceticus, which can also accept UDP-D-glucose [2] (cf. EC 2.4.1.284, 2-deoxystreptamine glucosyltransferase), the enzyme from Bacillus circulans can only accept UDP-N-acetyl-alpha-D-glucosamine [1].

[Orthologs]
  2-deoxystreptamine N-acetyl-D-glucosaminyltransferase / 2-deoxystreptamine glucosyltransferase (btrM, neoD, K13550)

[History]
  EC 2.4.1.283 created 2012

[References]
  Yokoyama K et al. Involvement of two distinct N-acetylglucosaminyltransferases and a dual-function deacetylase in neomycin biosynthesis. Chembiochem 9:865-9 (2008) PMID:18311744
  Park JW et al. Discovery of parallel pathways of kanamycin biosynthesis allows antibiotic manipulation. Nat Chem Biol 7:843-52 (2011) PMID:21983602
